pepd (ZFIN:ZDB-GENE-030131-9444)
Organism: Danio rerio
Type: Gene Ontology causal activity model

Annotated activities:
- pepd acts causally upstream of or within endocrine pancreas development [PMID 26963759]
- pepd acts causally upstream of or within pancreas regeneration [PMID 26963759]
Other statements:
- pepd has no recorded location [GO_REF:0000015]